perfluorooctane sulfonic acid (part 38 of 39)
Mus musculus, Comparative Toxicogenomics Database, MeSH C076994

- [perfluorooctane sulfonic acid co-treated with Pectins] results in decreased expression of ZFP874B mRNA (PMID 36331819)
- [perfluorooctane sulfonic acid co-treated with Cellulose] results in decreased expression of ZFP9 mRNA (PMID 36331819)
- [perfluorooctane sulfonic acid co-treated with Inulin] results in decreased expression of ZFP9 mRNA (PMID 36331819)
- [perfluorooctane sulfonic acid co-treated with Cellulose] results in decreased expression of ZFP91 mRNA (PMID 36331819)
- [perfluorooctane sulfonic acid co-treated with Pectins] results in increased expression of ZFP931 mRNA (PMID 36331819)
- [perfluorooctane sulfonic acid co-treated with Cellulose] results in increased expression of ZFP938 mRNA (PMID 36331819)
- [perfluorooctane sulfonic acid co-treated with Cellulose] results in decreased expression of ZFP94 mRNA (PMID 36331819)
- [perfluorooctane sulfonic acid co-treated with Pectins] results in decreased expression of ZFP942 mRNA (PMID 36331819)
- [perfluorooctane sulfonic acid co-treated with Cellulose] results in decreased expression of ZFP944 mRNA (PMID 36331819)
- [perfluorooctane sulfonic acid co-treated with Pectins] results in decreased expression of ZFP946 mRNA (PMID 36331819)
- [perfluorooctane sulfonic acid co-treated with Cellulose] results in decreased expression of ZFP949 mRNA (PMID 36331819)
- [perfluorooctane sulfonic acid co-treated with Cellulose] results in increased expression of ZFP951 mRNA (PMID 36331819)
- [perfluorooctane sulfonic acid co-treated with Inulin] results in increased expression of ZFP951 mRNA (PMID 36331819)
- [perfluorooctane sulfonic acid co-treated with Pectins] results in increased expression of ZFP951 mRNA (PMID 36331819)
- [perfluorooctane sulfonic acid co-treated with Cellulose] results in decreased expression of ZFP953 mRNA (PMID 36331819)
- [perfluorooctane sulfonic acid co-treated with Pectins] results in increased expression of ZFP960 mRNA (PMID 36331819)
- [perfluorooctane sulfonic acid co-treated with Pectins] results in increased expression of ZFP97 mRNA (PMID 36331819)
- [perfluorooctane sulfonic acid co-treated with Cellulose] results in increased expression of ZFP979 mRNA (PMID 36331819)
- [perfluorooctane sulfonic acid co-treated with Inulin] results in increased expression of ZFP979 mRNA (PMID 36331819)
- [perfluorooctane sulfonic acid co-treated with Pectins] results in increased expression of ZFP979 mRNA (PMID 36331819)
- [perfluorooctane sulfonic acid co-treated with Inulin] results in increased expression of ZFP982 mRNA (PMID 36331819)
- [perfluorooctane sulfonic acid co-treated with Cellulose] results in increased expression of ZFP984 mRNA (PMID 36331819)
- [perfluorooctane sulfonic acid co-treated with Inulin] results in increased expression of ZFP984 mRNA (PMID 36331819)
- [perfluorooctane sulfonic acid co-treated with Cellulose] results in increased expression of ZFP992 mRNA (PMID 36331819)
- [perfluorooctane sulfonic acid co-treated with Inulin] results in increased expression of ZFP992 mRNA (PMID 36331819)
- [perfluorooctane sulfonic acid co-treated with Pectins] results in increased expression of ZFP992 mRNA (PMID 36331819)
- [perfluorooctane sulfonic acid co-treated with Cellulose] results in decreased expression of ZFP994 mRNA (PMID 36331819)
- [perfluorooctane sulfonic acid co-treated with Cellulose] results in increased expression of ZFPL1 mRNA (PMID 36331819)
- [perfluorooctane sulfonic acid co-treated with Cellulose] results in decreased expression of ZFPM1 mRNA (PMID 36331819)
- [perfluorooctane sulfonic acid co-treated with Inulin] results in decreased expression of ZFPM1 mRNA (PMID 36331819)
- [perfluorooctane sulfonic acid co-treated with Pectins] results in decreased expression of ZFPM1 mRNA (PMID 36331819)
- [perfluorooctane sulfonic acid co-treated with Cellulose] results in increased expression of ZFR2 mRNA (PMID 36331819)
- [perfluorooctane sulfonic acid co-treated with Cellulose] results in decreased expression of ZFYVE1 mRNA (PMID 36331819)
- [perfluorooctane sulfonic acid co-treated with Cellulose] results in decreased expression of ZFYVE16 mRNA (PMID 36331819)
- [perfluorooctane sulfonic acid co-treated with Inulin] results in decreased expression of ZFYVE16 mRNA (PMID 36331819)
- [perfluorooctane sulfonic acid co-treated with Cellulose] results in increased expression of ZFYVE21 mRNA (PMID 36331819)
- [perfluorooctane sulfonic acid co-treated with Inulin] results in increased expression of ZFYVE21 mRNA (PMID 36331819)
- [perfluorooctane sulfonic acid co-treated with Pectins] results in increased expression of ZFYVE21 mRNA (PMID 36331819)
- [perfluorooctane sulfonic acid co-treated with Pectins] results in increased expression of ZFYVE27 mRNA (PMID 36331819)
- [perfluorooctane sulfonic acid co-treated with Cellulose] results in decreased expression of ZHX3 mRNA (PMID 36331819)
- [perfluorooctane sulfonic acid co-treated with Cellulose] results in decreased expression of ZKSCAN17 mRNA (PMID 36331819)
- [perfluorooctane sulfonic acid co-treated with Cellulose] results in decreased expression of ZKSCAN6 mRNA (PMID 36331819)
- [perfluorooctane sulfonic acid co-treated with Inulin] results in decreased expression of ZKSCAN6 mRNA (PMID 36331819)
- [perfluorooctane sulfonic acid co-treated with Inulin] results in increased expression of ZKSCAN7 mRNA (PMID 36331819)
- [perfluorooctane sulfonic acid co-treated with Inulin] results in decreased expression of ZMIZ1 mRNA (PMID 36331819)
- [perfluorooctane sulfonic acid co-treated with Pectins] results in decreased expression of ZMIZ2 mRNA (PMID 36331819)
- [perfluorooctane sulfonic acid co-treated with Cellulose] results in decreased expression of ZMPSTE24 mRNA (PMID 36331819)
- [perfluorooctane sulfonic acid co-treated with Pectins] results in decreased expression of ZMYM2 mRNA (PMID 36331819)
- [perfluorooctane sulfonic acid co-treated with Cellulose] results in increased expression of ZMYND12 mRNA (PMID 36331819)
- [perfluorooctane sulfonic acid co-treated with Pectins] results in increased expression of ZMYND12 mRNA (PMID 36331819)
- [perfluorooctane sulfonic acid co-treated with Pectins] results in decreased expression of ZNFX1 mRNA (PMID 36331819)
- [perfluorooctane sulfonic acid co-treated with Inulin] results in increased expression of ZNHIT3 mRNA (PMID 36331819)
- [perfluorooctane sulfonic acid co-treated with Cellulose] results in increased expression of ZNRD2 mRNA (PMID 36331819)
- [perfluorooctane sulfonic acid co-treated with Cellulose] results in increased expression of ZPR1 mRNA (PMID 36331819)
- [perfluorooctane sulfonic acid co-treated with Inulin] results in increased expression of ZPR1 mRNA (PMID 36331819)
- [perfluorooctane sulfonic acid co-treated with Pectins] results in increased expression of ZPR1 mRNA (PMID 36331819)
- [perfluorooctane sulfonic acid co-treated with Cellulose] results in decreased expression of ZSCAN21 mRNA (PMID 36331819)
- [perfluorooctane sulfonic acid co-treated with Cellulose] results in decreased expression of ZSCAN25 mRNA (PMID 36331819)
- [perfluorooctane sulfonic acid co-treated with Inulin] results in decreased expression of ZSWIM4 mRNA (PMID 36331819)
- [perfluorooctane sulfonic acid co-treated with Cellulose] results in increased expression of ZSWIM7 mRNA (PMID 36331819)
- [perfluorooctane sulfonic acid co-treated with Inulin] results in increased expression of ZSWIM7 mRNA (PMID 36331819)
- [perfluorooctane sulfonic acid co-treated with Inulin] results in decreased expression of ZSWIM8 mRNA (PMID 36331819)
- [perfluorooctane sulfonic acid co-treated with Cellulose] results in decreased expression of ZW10 mRNA (PMID 36331819)
- [perfluorooctane sulfonic acid co-treated with Inulin] results in decreased expression of ZW10 mRNA (PMID 36331819)
- [perfluorooctane sulfonic acid co-treated with Pectins] results in decreased expression of ZW10 mRNA (PMID 36331819)
- [perfluorooctane sulfonic acid co-treated with Cellulose] results in increased expression of ZWINT mRNA (PMID 36331819)
- [perfluorooctane sulfonic acid co-treated with Inulin] results in increased expression of ZWINT mRNA (PMID 36331819)
- [perfluorooctane sulfonic acid co-treated with Cellulose] results in increased expression of ZYX mRNA (PMID 36331819)
- [perfluorooctane sulfonic acid co-treated with Cellulose] results in decreased expression of ZZEF1 mRNA (PMID 36331819)

Effects on cell and tissue processes:
- perfluorooctane sulfonic acid results in decreased aerobic respiration, in Bone Marrow, Macrophages, Cells, Cultured, Mitochondria (PMID 34006824)
- Cannabidiol inhibits the reaction [perfluorooctane sulfonic acid results in decreased antioxidant activity], in Kidney (PMID 36988283)
- perfluorooctane sulfonic acid results in decreased antioxidant activity, in Kidney (PMID 36988283)
- 2,3-bis(4-hydroxyphenyl)-propionitrile promotes the reaction [perfluorooctane sulfonic acid results in increased apoptotic process], in Spermatocytes, Cell Line (PMID 34303733)
- 4,4',4''-(4-propyl-((1)H)-pyrazole-1,3,5-triyl) tris-phenol inhibits the reaction [perfluorooctane sulfonic acid results in increased apoptotic process], in Spermatocytes, Cell Line (PMID 34303733)
- perfluorooctane sulfonic acid results in increased apoptotic process, in Spermatocytes, Cell Line (PMID 34303733)
- [perfluorooctane sulfonic acid results in decreased cardiac muscle cell differentiation] which results in decreased ATP biosynthetic process, in Embryonic Stem Cells, Cells, Cultured, Mitochondria (PMID 28288859)
- [perfluorooctane sulfonic acid co-treated with perfluorooctanoic acid co-treated with perfluorohexanesulfonic acid co-treated with perfluorodecanoic acid co-treated with perfluoro-n-heptanoic acid co-treated with perfluoroundecanoic acid co-treated with perfluoro-n-nonanoic acid] affects ATP metabolic process, in Granulosa Cells, Cells, Cultured, Mitochondria (PMID 39933620)
- [[perfluorooctane sulfonic acid co-treated with perfluorooctanoic acid co-treated with perfluorohexanesulfonic acid co-treated with perfluorodecanoic acid co-treated with perfluoro-n-heptanoic acid co-treated with perfluoroundecanoic acid co-treated with perfluoro-n-nonanoic acid] affects ATP metabolic process] which results in decreased abundance of Adenosine Triphosphate, in Granulosa Cells, Cells, Cultured, Mitochondria (PMID 39933620)
- perfluorooctane sulfonic acid results in decreased autophagosome-lysosome fusion, in Mouse Embryonic Stem Cells, Myocytes, Cardiac (PMID 32861759)
- [perfluorooctane sulfonic acid results in decreased cardiac muscle cell differentiation] which affects calcium ion homeostasis, in Embryonic Stem Cells, Cells, Cultured (PMID 28288859)
- [perfluorooctane sulfonic acid results in decreased cardiac muscle cell differentiation] which affects mitochondria-associated endoplasmic reticulum membrane, in Embryonic Stem Cells, Cells, Cultured, Mitochondria (PMID 28288859)
- [perfluorooctane sulfonic acid results in decreased cardiac muscle cell differentiation] which affects regulation of mitochondrial membrane potential, in Embryonic Stem Cells, Cells, Cultured, Mitochondria (PMID 28288859)
- [perfluorooctane sulfonic acid results in decreased cardiac muscle cell differentiation] which results in decreased mitochondrion organization, in Embryonic Stem Cells, Cells, Cultured, Mitochondria (PMID 28288859)
- [perfluorooctane sulfonic acid results in decreased cardiac muscle cell differentiation] which results in decreased sarcomere organization, in Embryonic Stem Cells, Cells, Cultured (PMID 28288859)
- [perfluorooctane sulfonic acid results in decreased cardiac muscle cell differentiation] which results in increased fatty acid biosynthetic process, in Embryonic Stem Cells, Cells, Cultured (PMID 28288859)
- [perfluorooctane sulfonic acid results in decreased cardiac muscle cell differentiation] which results in increased lactate biosynthetic process, in Embryonic Stem Cells, Cells, Cultured (PMID 28288859)
- perfluorooctane sulfonic acid results in decreased cell-cell adhesion, in Brain, Tumor Cells, Cultured (PMID 23948355)
- perfluorooctane sulfonic acid results in increased cell growth, in Liver (PMID 34861291)
- PPARA protein affects the reaction [perfluorooctane sulfonic acid results in increased cell growth], in Liver (PMID 34861291)
- perfluorooctane sulfonic acid results in decreased cell population proliferation, in Embryonic Stem Cells (PMID 26178269)
- perfluorooctane sulfonic acid results in decreased cell population proliferation, in Fibroblasts, Cell Line (PMID 26178269)
- perfluorooctane sulfonic acid results in decreased cell redox homeostasis, in Liver (PMID 31926186)
- [perfluorooctane sulfonic acid results in decreased cell redox homeostasis] which results in increased abundance of Glutathione Disulfide, in Liver (PMID 31926186)
- [perfluorooctane sulfonic acid results in decreased cell redox homeostasis] which results in increased oxidation of Glutathione, in Liver (PMID 31926186)
- [perfluorooctane sulfonic acid results in decreased cell redox homeostasis] which results in increased reduction of NAD, in Liver (PMID 31926186)
- [perfluorooctane sulfonic acid results in decreased cell redox homeostasis] which results in increased reduction of NADP, in Liver (PMID 31926186)
- [perfluorooctanoic acid co-treated with perfluorooctane sulfonic acid co-treated with perfluorohexanesulfonic acid co-treated with Dietary Fats] affects cellular lipid metabolic process, in Liver (PMID 34464680)
- [[perfluorooctanoic acid co-treated with perfluorooctane sulfonic acid co-treated with perfluorohexanesulfonic acid co-treated with Dietary Fats] affects cellular lipid metabolic process] which results in increased abundance of Lipids, in Liver (PMID 34464680)
- 2,3-bis(4-hydroxyphenyl)-propionitrile promotes the reaction [perfluorooctane sulfonic acid results in decreased cellular metabolic process], in Spermatocytes, Cell Line (PMID 34303733)
- 4,4',4''-(4-propyl-((1)H)-pyrazole-1,3,5-triyl) tris-phenol inhibits the reaction [perfluorooctane sulfonic acid results in decreased cellular metabolic process], in Spermatocytes, Cell Line (PMID 34303733)
- [NGF protein co-treated with perfluorooctane sulfonic acid] results in decreased cellular metabolic process, in PC12 Cells (PMID 33309997)
- perfluorooctane sulfonic acid results in decreased cellular metabolic process, in Spermatocytes, Cell Line (PMID 34303733)
- perfluorooctane sulfonic acid results in decreased cellular metabolic process, in Pancreas, Glucagon-Secreting Cells, Cell Line, Tumor (PMID 36674557)
- perfluorooctane sulfonic acid results in decreased cellular metabolic process, in Insulin-Secreting Cells, Cell Line, Tumor (PMID 35457000)
- perfluorooctane sulfonic acid affects ceramide metabolic process, in Plasma (PMID 33096110)
- [perfluorooctane sulfonic acid co-treated with 3,4,5,3',4'-pentachlorobiphenyl] affects ceramide metabolic process, in Plasma (PMID 33096110)
- [Dietary Fats co-treated with perfluorooctane sulfonic acid] results in decreased cholesterol homeostasis, in Serum (PMID 32979393)
- [[Dietary Fats co-treated with perfluorooctane sulfonic acid] results in decreased cholesterol homeostasis] which results in increased abundance of Cholesterol, in Serum (PMID 32979393)
- perfluorooctane sulfonic acid inhibits the reaction [Dietary Fats results in decreased cholesterol homeostasis], in Serum (PMID 32979393)
- perfluorooctane sulfonic acid inhibits the reaction [[Dietary Fats results in decreased cholesterol homeostasis] which results in increased abundance of Cholesterol], in Serum (PMID 32979393)
- perfluorooctane sulfonic acid affects choline metabolic process, in Liver (PMID 31926186)
- [perfluorooctane sulfonic acid affects choline metabolic process] which results in increased abundance of Choline, in Liver (PMID 31926186)
- [perfluorooctane sulfonic acid affects choline metabolic process] which results in increased abundance of Trimethyl Ammonium Compounds, in Liver (PMID 31926186)
- Cannabidiol inhibits the reaction [[perfluorooctane sulfonic acid results in increased creatine biosynthetic process] which results in increased abundance of Creatine], in Serum (PMID 36988283)
- [perfluorooctane sulfonic acid results in increased creatine biosynthetic process] which results in increased abundance of Creatine, in Serum (PMID 36988283)
- perfluorooctane sulfonic acid affects diacylglycerol metabolic process, in Plasma (PMID 33096110)
- perfluorooctane sulfonic acid affects diacylglycerol metabolic process, in Liver (PMID 33096110)
- [perfluorooctane sulfonic acid affects diacylglycerol metabolic process] which results in decreased abundance of Diglycerides, in Plasma (PMID 33096110)
- [perfluorooctane sulfonic acid affects diacylglycerol metabolic process] which results in increased abundance of Diglycerides, in Liver (PMID 33096110)
- [perfluorooctane sulfonic acid co-treated with 3,4,5,3',4'-pentachlorobiphenyl] affects diacylglycerol metabolic process, in Plasma (PMID 33096110)
- [perfluorooctane sulfonic acid co-treated with 3,4,5,3',4'-pentachlorobiphenyl] affects diacylglycerol metabolic process, in Liver (PMID 33096110)
- [[perfluorooctane sulfonic acid co-treated with 3,4,5,3',4'-pentachlorobiphenyl] affects diacylglycerol metabolic process] which results in decreased abundance of Diglycerides, in Plasma (PMID 33096110)
- [[perfluorooctane sulfonic acid co-treated with 3,4,5,3',4'-pentachlorobiphenyl] affects diacylglycerol metabolic process] which results in increased abundance of Diglycerides, in Liver (PMID 33096110)
- perfluorooctane sulfonic acid affects diestrus, in Genitalia, Female (PMID 29939337)
- perfluorooctane sulfonic acid results in increased diestrus, in Uterus (PMID 26358002)
- perfluorooctane sulfonic acid results in increased diet induced thermogenesis, in Adipose Tissue, Brown (PMID 26001964)
- perfluorooctane sulfonic acid affects enterocyte differentiation, in Intestines, Adult Stem Cells, Organoids (PMID 38563870)
- perfluorooctane sulfonic acid results in increased establishment of protein localization to mitochondrial membrane, in Mouse Embryonic Stem Cells, Myocytes, Cardiac (PMID 32861759)
- [perfluorooctane sulfonic acid results in increased establishment of protein localization to mitochondrial membrane] which affects the localization of MAP1LC3B protein, in Mouse Embryonic Stem Cells, Myocytes, Cardiac (PMID 32861759)
- [perfluorooctane sulfonic acid results in increased establishment of protein localization to mitochondrial membrane] which affects the localization of PRKN protein, in Mouse Embryonic Stem Cells, Myocytes, Cardiac (PMID 32861759)
- [perfluorooctane sulfonic acid results in increased establishment of protein localization to mitochondrial membrane] which affects the localization of SQSTM1 protein, in Mouse Embryonic Stem Cells, Myocytes, Cardiac (PMID 32861759)
- ATF2 protein promotes the reaction [perfluorooctane sulfonic acid results in decreased establishment of Sertoli cell barrier], in Sertoli Cells, Cells, Cultured (PMID 27818224)
- Matrix Metalloproteinase Inhibitors inhibits the reaction [perfluorooctane sulfonic acid results in decreased establishment of Sertoli cell barrier], in Sertoli Cells, Cells, Cultured (PMID 27818224)
- perfluorooctane sulfonic acid results in decreased establishment of Sertoli cell barrier, in Testis (PMID 27818224)
- perfluorooctane sulfonic acid results in decreased establishment of Sertoli cell barrier, in Sertoli Cells, Cells, Cultured (PMID 27818224)
- SB 203580 inhibits the reaction [perfluorooctane sulfonic acid results in decreased establishment of Sertoli cell barrier], in Sertoli Cells, Cells, Cultured (PMID 27818224)
- [[[perfluorooctane sulfonic acid results in decreased acetylation of STAR promoter] which results in decreased estrogen biosynthetic process] which results in decreased ovarian follicle development] which results in decreased ovulation, in Uterus (PMID 26358002)
- [perfluorooctane sulfonic acid co-treated with perfluorooctanoic acid co-treated with perfluorohexanesulfonic acid co-treated with perfluorodecanoic acid co-treated with perfluoro-n-heptanoic acid co-treated with perfluoroundecanoic acid co-treated with perfluoro-n-nonanoic acid] affects estrogen secretion, in Granulosa Cells, Cells, Cultured, Extracellular Fluid (PMID 39933620)
- [[perfluorooctane sulfonic acid co-treated with perfluorooctanoic acid co-treated with perfluorohexanesulfonic acid co-treated with perfluorodecanoic acid co-treated with perfluoro-n-heptanoic acid co-treated with perfluoroundecanoic acid co-treated with perfluoro-n-nonanoic acid] affects estrogen secretion] which results in decreased secretion of Estradiol, in Granulosa Cells, Cells, Cultured, Extracellular Fluid (PMID 39933620)
- [perfluorooctane sulfonic acid results in increased ethanol catabolic process] which results in increased metabolism of Ethanol, in Blood (PMID 40347464)
- [perfluorooctane sulfonic acid co-treated with perfluorooctanoic acid co-treated with perfluoro-n-nonanoic acid co-treated with perfluorohexanesulfonic acid co-treated with ammonium 2,3,3,3-tetrafluoro-2-(heptafluoropropoxy)-propanoate] results in increased fat cell differentiation, in Bone Marrow, Mesoderm, Cells (PMID 39111555)
- [perfluorooctane sulfonic acid co-treated with perfluorooctanoic acid co-treated with perfluoro-n-nonanoic acid co-treated with perfluorohexanesulfonic acid co-treated with ammonium 2,3,3,3-tetrafluoro-2-(heptafluoropropoxy)-propanoate] results in increased fat cell differentiation, in Bone Marrow (PMID 39111555)
- perfluorooctane sulfonic acid inhibits the reaction [[1-Methyl-3-isobutylxanthine co-treated with INS1 protein co-treated with Dexamethasone] results in increased fat cell differentiation], in 3T3-L1 Cells (PMID 34800597)
- perfluorooctane sulfonic acid promotes the reaction [Rosiglitazone promotes the reaction [[1-Methyl-3-isobutylxanthine co-treated with INS1 protein co-treated with Dexamethasone] results in increased fat cell differentiation]], in 3T3-L1 Cells (PMID 34800597)
- Dietary Fats inhibits the reaction [perfluorooctane sulfonic acid results in decreased fatty acid homeostasis], in Liver (PMID 32979393)
- Dietary Fats inhibits the reaction [[perfluorooctane sulfonic acid results in decreased fatty acid homeostasis] which results in decreased abundance of Fatty Acids, Nonesterified], in Liver (PMID 32979393)
- perfluorooctane sulfonic acid results in decreased fatty acid homeostasis, in Liver (PMID 32979393)
- [perfluorooctane sulfonic acid results in decreased fatty acid homeostasis] which results in decreased abundance of Fatty Acids, Nonesterified, in Liver (PMID 32979393)
- [perfluorooctane sulfonic acid affects mitotic cell cycle process] which affects G0 to G1 transition, in Spermatocytes, Cell Line (PMID 34303733)
- perfluorooctane sulfonic acid affects gamma-aminobutyric acid metabolic process, in Hippocampus (PMID 32861761)
- [perfluorooctane sulfonic acid affects gamma-aminobutyric acid metabolic process] which results in increased abundance of gamma-Aminobutyric Acid, in Hippocampus (PMID 32861761)
- perfluorooctane sulfonic acid affects germ cell development, in Seminiferous Tubules, Epithelium (PMID 33359577)
- [perfluorooctane sulfonic acid promotes the reaction [[Glucagon results in increased gluconeogenesis] which results in increased chemical synthesis of Glucose]] which affects glucose homeostasis, in Hepatocytes (PMID 33844015)
- perfluorooctane sulfonic acid affects glutamate metabolic process, in Hippocampus (PMID 32861761)
- [perfluorooctane sulfonic acid affects glutamate metabolic process] which results in increased abundance of Glutamic Acid, in Hippocampus (PMID 32861761)
- Calcitriol inhibits the reaction [perfluorooctane sulfonic acid results in increased glutathione metabolic process], in Testis (PMID 36321694)
- Calcitriol inhibits the reaction [[perfluorooctane sulfonic acid results in increased glutathione metabolic process] which results in increased abundance of Glutathione Disulfide], in Testis (PMID 36321694)
- [NGF protein co-treated with perfluorooctane sulfonic acid] affects glutathione metabolic process, in PC12 Cells (PMID 33309997)
- [[NGF protein co-treated with perfluorooctane sulfonic acid] affects glutathione metabolic process] which results in increased abundance of Glutathione, in PC12 Cells (PMID 33309997)
- perfluorooctane sulfonic acid results in increased glutathione metabolic process, in Testis (PMID 36321694)
- [perfluorooctane sulfonic acid results in increased glutathione metabolic process] which results in increased abundance of Glutathione Disulfide, in Testis (PMID 36321694)
- perfluorooctane sulfonic acid results in increased host-mediated regulation of intestinal microbiota composition, in Intestines (PMID 31926186)
- [3,4,5,3',4'-pentachlorobiphenyl co-treated with perfluorooctane sulfonic acid] results in increased inflammatory response, in Liver (PMID 33096110)
- [3,4,5,3',4'-pentachlorobiphenyl co-treated with perfluorooctane sulfonic acid] results in increased L-aspartate:2-oxoglutarate aminotransferase activity, in Plasma (PMID 33096110)
- perfluorooctane sulfonic acid affects learning (PMID 32861761)
- [3,4,5,3',4'-pentachlorobiphenyl co-treated with perfluorooctane sulfonic acid] results in increased lipid droplet formation, in Liver (PMID 33096110)
- [perfluorooctane sulfonic acid co-treated with Dietary Fats] results in increased lipid droplet formation, in Liver (PMID 34464680)
- perfluorooctane sulfonic acid promotes the reaction [Dietary Fats results in increased lipid droplet formation], in Liver (PMID 35999056)
- perfluorooctane sulfonic acid results in increased lipid droplet formation, in Liver (PMID 35999056)
- [perfluorooctanoic acid co-treated with perfluorooctane sulfonic acid co-treated with perfluorohexanesulfonic acid co-treated with Dietary Fats] results in increased lipid droplet formation, in Liver (PMID 34464680)
- [[perfluorooctane sulfonic acid co-treated with Ethanol] affects lipid homeostasis] which results in increased abundance of Triglycerides, in Plasma (PMID 40347464)
- [[perfluorooctane sulfonic acid co-treated with Ethanol] affects lipid homeostasis] which results in increased abundance of Triglycerides, in Liver (PMID 40347464)
- perfluorooctane sulfonic acid results in decreased lipid homeostasis, in Liver (PMID 31926186)
- [perfluorooctane sulfonic acid results in decreased lipid homeostasis] which results in increased abundance of Fatty Acids, in Liver (PMID 31926186)
- Choline inhibits the reaction [perfluorooctane sulfonic acid affects lipid metabolic process], in Liver (PMID 27413108)
- perfluorooctane sulfonic acid affects lipid metabolic process, in Liver (PMID 27413108)
- perfluorooctane sulfonic acid affects lipid metabolic process, in Plasma (PMID 33096110)
- [perfluorooctane sulfonic acid affects lipid metabolic process] which results in decreased abundance of Phosphorylcholine, in Plasma (PMID 33096110)
- [perfluorooctane sulfonic acid co-treated with 3,4,5,3',4'-pentachlorobiphenyl] affects lipid metabolic process, in Plasma (PMID 33096110)
- [[perfluorooctane sulfonic acid co-treated with 3,4,5,3',4'-pentachlorobiphenyl] affects lipid metabolic process] which results in decreased abundance of Phosphorylcholine, in Plasma (PMID 33096110)
- [perfluorooctane sulfonic acid co-treated with perfluorooctanoic acid co-treated with perfluorohexanesulfonic acid co-treated with perfluorodecanoic acid co-treated with perfluoro-n-heptanoic acid co-treated with perfluoroundecanoic acid co-treated with perfluoro-n-nonanoic acid] affects lipid oxidation, in Granulosa Cells, Cells, Cultured (PMID 39933620)
- perfluorooctane sulfonic acid affects locomotion involved in locomotory behavior (PMID 26254212)
- perfluorooctane sulfonic acid results in decreased lung development, in Pulmonary Alveoli (PMID 38830033)
- perfluorooctane sulfonic acid inhibits the reaction [Estradiol results in increased luteinizing hormone secretion], in Serum (PMID 29939337)
- [[perfluorooctanoic acid co-treated with perfluorooctane sulfonic acid co-treated with ammonium 2,3,3,3-tetrafluoro-2-(heptafluoropropoxy)-propanoate co-treated with perfluorobutanesulfonic acid] results in decreased luteinizing hormone secretion] which results in decreased secretion of LHB protein, in Serum (PMID 39141488)
- perfluorooctane sulfonic acid results in increased lysosomal lumen pH elevation, in Mouse Embryonic Stem Cells, Myocytes, Cardiac (PMID 32861759)
- PP242 inhibits the reaction [perfluorooctane sulfonic acid results in increased lysosomal lumen pH elevation], in Mouse Embryonic Stem Cells, Myocytes, Cardiac (PMID 32861759)
- NFE2L2 gene mutant form promotes the reaction [perfluorooctane sulfonic acid results in increased membrane lipid catabolic process], in Astrocytes (PMID 33812015)
- perfluorooctane sulfonic acid results in increased membrane lipid catabolic process, in Astrocytes (PMID 33812015)
- perfluorooctane sulfonic acid affects memory (PMID 32861761)
- perfluorooctane sulfonic acid results in increased microglial cell activation, in Microglia, Cell Line (PMID 25677194)
- [[perfluorooctane sulfonic acid co-treated with perfluorooctanoic acid co-treated with perfluorohexanesulfonic acid co-treated with perfluorodecanoic acid co-treated with perfluoro-n-heptanoic acid co-treated with perfluoroundecanoic acid co-treated with perfluoro-n-nonanoic acid] affects regulation of mitochondrial membrane potential] which results in increased mitochondrial depolarization, in Granulosa Cells, Cells, Cultured, Mitochondria (PMID 39933620)
